CD3+CD4-CD8- (Double-Negative) T Cells in Inflammation, Immune Disorders and Cancer
CD3+CD4-CD8- (Double-Negative) T Cells in Inflammation, Immune Disorders and Cancer. Zhiheng Wu, et al. Front Immunol. 2022;13:816005. PMC8866817, F4

Mechanisms of DN T cells in cancer treatment. (A) The killing effect of DN T cells toward AML cells can be perforin/granzyme B-dependent; IFN-γ enhances the effect of NKG2D and DNAM-1 in the DN T cell-mediated inhibition of AML cells. (B) NKG2D, DNAM-1 and soluble TRAIL participate in DN T cell-mediated lysis of NSCLC cells. (C) DN T cells eliminate pancreatic tumor cells through the Fas/FasL pathway. AML, acute myeloid leukemia; DN, double-negative; DNAM-1, DNAX accessory molecule-1; DNAM-1L, DNAX accessory molecule-1 ligand; FADD, Fas-associating protein with a novel death domain; FasL, Fas ligand; IFN-γ, interferon-γ; IFN-R, interferon receptor; NKG2D, natural-killer group 2, member D; NKG2DL, natural-killer group 2, member D ligand; NSCLC, non-small-cell lung cancer; TNF, tumor necrosis factor; TNF-R, tumor necrosis factor receptor; TRAIL, TNF-related apoptosis-inducing ligand; TRAIL-R, TNF-related apoptosis-inducing ligand receptor.

Candidate Homo sapiens genes, from OCR of the figure and alias matching: TNF, FAS, FADD
